Organism: Citrobacter koseri (strain ATCC BAA-895 / CDC 4225-83 / SGSC4696)

Sub-pathway: UDP from UMP (UMPK route)
Step 1 of 1: Uridylate kinase, gene pyrH (CKO_03196), UniProt A8ALB8, EC 2.7.4.22
  UMP + ATP = UDP + ADP [RHEA:24400]
  Regulation: Allosterically activated by GTP. Inhibited by UTP.
  Location: Cytoplasm
  Function: Catalyzes the reversible phosphorylation of UMP to UDP.
  Evidence for the pathway: by sequence model

Sub-pathway: CTP from UDP
Step 2 of 2: CTP synthase, gene pyrG (CKO_04135), UniProt A8ANY8, EC 6.3.4.2
  UTP + L-glutamine + ATP + H2O = CTP + L-glutamate + ADP + phosphate + 2 H(+) [RHEA:26426]
  L-glutamine + H2O = L-glutamate + NH4(+) [RHEA:15889]
  UTP + NH4(+) + ATP = CTP + ADP + phosphate + 2 H(+) [RHEA:16597]
  Regulation: Allosterically activated by GTP, when glutamine is the substrate; GTP has no effect on the reaction when ammonia is the substrate. The allosteric effector GTP functions by stabilizing the protein conformation that binds the tetrahedral intermediate(s) formed during glutamine hydrolysis. Inhibited by the product CTP, via allosteric rather than competitive inhibition.
  Function: Catalyzes the ATP-dependent amination of UTP to CTP with either L-glutamine or ammonia as the source of nitrogen. Regulates intracellular CTP levels through interactions with the four ribonucleotide triphosphates.
  Evidence for the pathway: by sequence model

Pathway: CTP biosynthesis via de novo pathway (pyrimidine metabolism) in Citrobacter koseri (strain ATCC BAA-895 / CDC 4225-83 / SGSC4696).
